A biosynthetic gene cluster
Organism: Umbilicaria deusta  (NCBI taxon 87276)
Biosynthetic class: PKS, Type I (ketide length 2123)
Locus: GCA_023184635.1, positions 23607-30319. Evidence linking the locus to the compound: Homology-based prediction [doi:10.1128/spectrum.00109-22]
Annotation: completeness complete, quality high, entry retired (Invalid locus information GCA_023184635.1).

This cluster is also identified from the other species of Umbilicaria, e.g. U. freyi, U. grisea, U. sprodochoa, U. postulate, U. phase

Annotated genes
- PKS16 (FUN_007860): tridepside

Enzyme order: PKS => tridepside (a polypeptide synthase derivative) [doi:10.1128/spectrum.00109-22]

References: doi:10.1128/spectrum.00109-22, doi:10.3390/pr10071361, doi:10.1080/14756360802667811, doi:10.1186/s12906-019-2631-4, doi:10.1016/j.lwt.2014.04.047, doi:10.1016/j.tiv.2010.09.004

This cluster makes Gyrophoric acid (MIBiG BGC0002936).

Compounds
- Gyrophoric acid: C24H20O10, 468.4000 Da; class Aromatic polyketide; moieties Optical Activity- none; Achiral; SMILES CC1=CC(=CC(=C1C(=O)OC2=CC(=C(C(=C2)C)C(=O)OC3=CC(=C(C(=C3)C)C(=O)O)O)O)O)O; bioactivity: antiproliferative at 350.0 micromolar, other at 150.0 micromolar, anticancer at 420.0 micromolar, antiproliferative at 200.0 micromolar; structure evidence: NMR [doi:10.3390/pr10071361, doi:10.1080/14756360802667811]; database ids chembl:CHEMBL470648, chebi:144159, chemspider:119550, pubchem:135728, npatlas:NPA006078